Automatic matches of the figure's words to Homo sapiens gene names (unchecked): MSRA, TH, TXN2, APC

Caption: Pathogen antioxidant networks: The examples of Mtb and T. cruzi. (A) Mtb. NADPH oxidase-derived (O2•−) and iNOS-derived (•NO) radicals can react with specific enzymes (Fe- or Cu-containing SODs to form H2O2; trHbN to form nitrate) or recombine to form peroxynitrite. H2O2, peroxynitritous acid (ONOOH), and organic hydroperoxides (ROOH) are reduced particularly by KatG and peroxiredoxins (Prx). Most Mtb Prx (AhpC, TPx, PrxQB) can use Trx as reducing substrate. AhpC can also be reduced by AhpD, an adaptor protein that links antioxidant with metabolic enzymes and NADH. NADPH—derived from the pentose phosphate pathway (PPP), isocitrate dehydrogenase (IDH), malic enzyme (ME), and H+-transhydrogenases (TH)—is the final electron donor for TrxR and MshR. TrxR reduces Trx B and C (collectively indicated herein as Trx’s). The one-Cys Prx AhpE is reduced by Mrx-1 either directly (data not shown) or through the formation of a mixed disulfide with MSH, which is reduced by Mrx-1 in a monothiolic mechanism that leads to mycothiolated Mrx-1 (Mrx-1-SM) and is resolved by MSH/MshR/NADPH. MsrA and B reduce S– and R–Met-SO, respectively, and accept electrons from the Trx/TrxR/NADPH system. (B) T. cruzi. Enzymatic and nonenzymatic redox-active molecules use reducing equivalents from NADPH—derived from the PPP, IDH, ME, and TH—are funneled through the T(SH)2, GSH, ascorbate (ASC), and/or TXN-I/II redox systems. H2O2 is metabolized by APxCcP at the endoplasmic reticulum, mitochondria, and plasma membrane using ASC/Cyt cII as the electron donors. Dehidroascorbate (DHA) is reduced by a direct reaction with T(SH)2. Organic hydroperoxides (ROOH) are substrates for GPX-II that uses GSH. T(SH)2 reduces oxidized GSH (GSSG), while TR reduces TS2. Mitochondrial O2•− formation by the electron transport chain (mainly at complex III) is detoxified by Fe-SODA with H2O2 generation. •NO can reach the mitochondria and inhibit respiration at complex IV (CIV; with an enhanced O2•− generation). Fe-SODA outcompetes for O2•− inhibiting ONOO− formation. Mitochondrial peroxiredoxin (MPX) decomposes H2O2 and/or ONOO−, probably using reduced TXN-II and T(SH)2 as the reducing substrate (dashed arrows). Met-SO is repaired by the action of MsrB at the expense of TXN. In the cytosol, cytosolic peroxiredoxin (CPX) detoxifies ROOH. T(SH)2 is synthesized from two molecules of GSH and one spermidine in a reaction catalyzed by the enzyme trypanothione synthetase (TS). Met-SO is repaired by the presence of MsrA and B in the different compartments.
Paper: Reactive species and pathogen antioxidant networks during phagocytosis. Lucía Piacenza, et al. J Exp Med. 2019 Mar 4;216(3):501-516. PMC6400530, F2
Pathway figure: Pathogen antioxidant networks: The examples of Mtb and T
